Reaction: limonene-1,2-epoxide hydrolase
KEGG reaction R05784

Equation:
Limonene-1,2-epoxide + H2O <=> Limonene-1,2-diol

Compounds:
  H2O (C00001, H2O)
  Limonene-1,2-epoxide (C07271, C10H16O)
  Limonene-1,2-diol (C07276, C10H18O2)

Substrate-product pairs:
  Limonene-1,2-epoxide / Limonene-1,2-diol (RC01473)

Pathways:
  Limonene degradation (map00903)
  Microbial metabolism in diverse environments (map01120)

Enzymes:
  limonene-1,2-epoxide hydrolase (EC 3.3.2.8)

Orthologs:
  limonene-1,2-epoxide hydrolase (K10533)

Cross-references:
  RHEA: 10703
